Milodistim (USAN/INN)
KEGG drug D05036
Also called: Pixykine (TN)

Properties
- Formula: C1336H2116N362O410S13
- Exact mass: 30207.2225
- Mol weight: 30226.15
- Type: Peptide
- Sequence: APARSPSPST QPWEHVNAIQ EALRLLDLSR DTAAEMNEEV EVISEMFDLQ EPTCLQTRLE LYKQGLRGSL TKLKGPLTMM ASHYKQHCPP TPETSCATQI ITFESFKENL KDFLLVIPFD CWEPVQEGGG GSGGGGGSAP MTQTTPLKTS WVDCSNMIDE IITHLKQPPL PLLDFNNLNG EDQDILMENN LRRPNLEAFN RAVKSLQDAS AIESILKNLL PCLPLATAAP TRHPIHIKDG DWNEFRRKLT FYLKTLENAQ AQQTTLSLAI F

Efficacy
- Antineutropenic, Hematopoietic stimulant

Targets
- CSF3R (GCSFR, CD114)
- IL3RA (CD123)

Pathways of the targets
- Cytokine-cytokine receptor interaction (hsa04060)
- PI3K-Akt signaling pathway (hsa04151)
- JAK-STAT signaling pathway (hsa04630)
- Hematopoietic cell lineage (hsa04640)

Class
- Immunological agent
- DG01753  Colony stimulating factor

Classification
- Drug groups > Immunological agent > DG01753  Colony stimulating factor
- Target-based classification of drugs > Signaling molecules and receptors > Cytokine receptors > Interleukin receptors > IL3RA (CD123)
- Target-based classification of drugs > Signaling molecules and receptors > Cytokine receptors > CSF and other factor receptors > CSF3R (GCSFR, CD114)

Comment
- A recombinant fusion protein (GM-CSF /IL3)

Cross-references
- CAS: 137463-76-4
- PubChem: 47206763
